Ortholog: B-Raf proto-oncogene serine/threonine-protein kinase
KEGG ortholog K04365
Symbol: BRAF
EC: 2.7.11.1

Pathways
* EGFR tyrosine kinase inhibitor resistance (map01521)
* Endocrine resistance (map01522)
* MAPK signaling pathway (map04010)
* ErbB signaling pathway (map04012)
* MAPK signaling pathway - fly (map04013)
* Rap1 signaling pathway (map04015)
* cAMP signaling pathway (map04024)
* Chemokine signaling pathway (map04062)
* FoxO signaling pathway (map04068)
* mTOR signaling pathway (map04150)
* Apoptosis - fly (map04214)
* Vascular smooth muscle contraction (map04270)
* Dorso-ventral axis formation (map04320)
* Focal adhesion (map04510)
* Natural killer cell mediated cytotoxicity (map04650)
* Long-term potentiation (map04720)
* Neurotrophin signaling pathway (map04722)
* Serotonergic synapse (map04726)
* Long-term depression (map04730)
* Regulation of actin cytoskeleton (map04810)
* Insulin signaling pathway (map04910)
* Progesterone-mediated oocyte maturation (map04914)
* Parathyroid hormone synthesis, secretion and action (map04928)
* Cushing syndrome (map04934)
* Alzheimer disease (map05010)
* Pathways of neurodegeneration - multiple diseases (map05022)
* Alcoholism (map05034)
* Hepatitis C (map05160)
* Hepatitis B (map05161)
* Pathways in cancer (map05200)
* Proteoglycans in cancer (map05205)
* Chemical carcinogenesis - reactive oxygen species (map05208)
* Colorectal cancer (map05210)
* Renal cell carcinoma (map05211)
* Pancreatic cancer (map05212)
* Endometrial cancer (map05213)
* Glioma (map05214)
* Prostate cancer (map05215)
* Thyroid cancer (map05216)
* Melanoma (map05218)
* Bladder cancer (map05219)
* Chronic myeloid leukemia (map05220)
* Acute myeloid leukemia (map05221)
* Non-small cell lung cancer (map05223)
* Breast cancer (map05224)
* Hepatocellular carcinoma (map05225)
* Gastric cancer (map05226)

Diseases
* Non-small cell lung cancer (H00014)
* Colorectal cancer (H00020)
* Thyroid cancer (H00032)
* Melanoma (H00038)
* Noonan syndrome and related disorders (H00523)
* Langerhans cell histiocytosis (H01512)
* Noonan syndrome (H01738)
* Cardiofaciocutaneous syndrome (H01745)
* Leopard syndrome (H01984)
* Erdheim-Chester disease (H02425)

Functional classification
* KEGG Orthology (KO) > Brite Hierarchies > Protein families: metabolism > Protein kinases
* Enzymes > 2. Transferases > 2.7  Transferring phosphorus-containing groups > 2.7.11  Protein-serine/threonine kinases > 2.7.11.1  non-specific serine/threonine protein kinase
* Protein kinases > Serine/threonine kinases: TKL group > RAF family [OT]

Genes in model organisms
* Homo sapiens (human): BRAF
* Mus musculus (house mouse): Braf
* Drosophila melanogaster (fruit fly): Raf
* Caenorhabditis elegans (nematode): lin-45
* Rattus norvegicus (rat): Braf
* Danio rerio (zebrafish): braf

References
* Sithanandam G et al. Complete coding sequence of a human B-raf cDNA and detection of B-raf protein kinase with isozyme specific antibodies. Oncogene 5:1775-80 (1990) PMID:2284096
* Brennan DF et al. A Raf-induced allosteric transition of KSR stimulates phosphorylation of MEK. Nature 472:366-9 (2011) doi:10.1038/nature09860
